MNXR154301: Acyl-CoA: diacylglycerol acyltransferase (14:0/20:5(5Z,8Z,11Z,14Z,17Z)/18:2(9Z,12Z))

Reaction: 1,2-Diacyl-sn-glycerol(14:0/20:5(5Z,8Z,11Z,14Z,17Z)) (MNXM1091508) + (9Z,12Z)-octadecadienoyl-CoA (MNXM735506) = Triacylglycerol (14:0/20:5(5Z,8Z,11Z,14Z,17Z)/18:2(9Z,12Z)) (MNXM1094166) + CoA (MNXM727276)
Not balanced or not checked.
Compounds:
- 1,2-Diacyl-sn-glycerol(14:0/20:5(5Z,8Z,11Z,14Z,17Z)) (MNXM1091508; biggM:12dgr140205n3)
- (9Z,12Z)-octadecadienoyl-CoA (MNXM735506; chebi:57383), C39H62N7O17P3S, charge -4, SMILES CCCCC/C=C\C/C=C\CCCCCCCC(=O)SCCNC(=O)CCNC(=O)[C@H](O)C(C)(C)COP(=O)([O-])OP(=O)([O-])OC[C@H]1O[C@@H](N2C=NC3=C2N=CN=C3N)[C@H](O)[C@@H]1OP(=O)([O-])[O-]
- Triacylglycerol (14:0/20:5(5Z,8Z,11Z,14Z,17Z)/18:2(9Z,12Z)) (MNXM1094166; biggM:tag140205n3182n6)
- CoA (MNXM727276; chebi:57287), C21H32N7O16P3S, charge -4, SMILES CC(C)(COP(=O)([O-])OP(=O)([O-])OC[C@H]1O[C@@H](N2C=NC3=C2N=CN=C3N)[C@H](O)[C@@H]1OP(=O)([O-])[O-])[C@@H](O)C(=O)NCCC(=O)NCCS

The same reaction in each source database:
- BiGG ACOADAGAT_MYRS_EPA_LNA_c (Acyl-CoA: diacylglycerol acyltransferase (14:0/20:5(5Z,8Z,11Z,14Z,17Z)/18:2(9Z,12Z))): Coenzyme A + Triacylglycerol (14:0/20:5(5Z,8Z,11Z,14Z,17Z)/18:2(9Z,12Z)) = Linoleic coenzyme A + 1,2-Diacyl-sn-glycerol(14:0/20:5(5Z,8Z,11Z,14Z,17Z))
